NEUROD6 (neuronal differentiation 6)
Homo sapiens, CollecTRI

Content: signed transcription factor to target gene interactions collected from curated and text-mined resources

Activated targets (3):
- CDKN1A (cyclin dependent kinase inhibitor 1A): ExTRI, GEREDB; PMID 11782967
- GAP43 (growth associated protein 43): ExTRI, GEREDB, GOA; PMID 12562512
- ME1 (malic enzyme 1): ExTRI, NTNU curated; PMID 12562512

Targets with no sign in the literature, counted as activated by default (8):
- GAL (galanin and GMAP prepropeptide): GEREDB; PMID 18721803
- KIF5B (kinesin family member 5B): GEREDB; PMID 19743964
- NEUROD1 (neuronal differentiation 1): ExTRI; PMID 21593321
- NGF (nerve growth factor): ExTRI; PMID 11782967, 15584910
- PCSK6 (proprotein convertase subtilisin/kexin type 6): ExTRI; PMID 11736660
- PDYN (prodynorphin): GEREDB; PMID 18721803
- SRGN (serglycin): ExTRI; PMID 18643870, 21805347
- YBX1 (Y-box binding protein 1): ExTRI; PMID 19225866
